SynGO synapse annotation of Dmtn
GO-CAM causal activity model. Organism: Mus musculus.
Rationale: Figure 1: DMTN was detected in proximity labeling of synapsin using BioID. Figure 2: Cultured hippocampal neurons were infected on DIV0 with AAVs containing the candidate sgRNA and a 2x-HA-V5-Myc HiUGE donor in the corresponding open reading frame. Confocal imaging showed DMTN co-localized with synapsin 1, but the resolution is too low to discern localization to the pre/post-synapse.. Experimental description: M&M: "Twenty-three candidate genes were selected from the Synapsin iBioID proteome that had not previously been shown to localize to presynaptic terminals. These encoded for mostly actin regulators and two proteins of unknown function (see Figure 2-source data 1). Known protein isoforms, domains, binding regions, and localization signals were carefully assessed to minimize disruptions to protein function or localization by the insertion of a tag, and genes were generally tagged as close to the stop codon as reasonable. Mouse exon sequences were retrieved from the Ensembl genome browser (http://useast.ensembl.org) (Zerbino et al., 2018), and PAM sites (NGG) in these regions were identified using the CRISPOR guide RNA selection tool (http://crispor.tefor.net) (Haeussler et al., 2016). Target sequences were chosen for each gene based on specificity, predicted efficiency, and proximity to the stop codon."

Annotated activities:
1. activity of Dmtn [PMID 34269176]
   occurs in: synapse (part of hippocampal formation) [PMID 34269176]

Gene products: Dmtn